(6E)-8-hydroxygeranial:NADP+ oxidoreductase
KEGG reaction R09927

Equation:
(6E)-8-Hydroxygeranial + NADP+ <=> (6E)-8-Oxogeranial + NADPH + H+

Compounds:
NADPH (C00005, C21H30N7O17P3)
NADP+ (C00006, C21H29N7O17P3)
H+ (C00080, H)
(6E)-8-Oxogeranial (C17622, C10H14O2)
(6E)-8-Hydroxygeranial (C20222, C10H16O2)

Substrate-product pairs:
NADPH / NADP+ (RC00001)
(6E)-8-Oxogeranial / (6E)-8-Hydroxygeranial (RC02561)

Enzymes:
8-hydroxygeraniol dehydrogenase (EC 1.1.1.324)

Comment:
the second step of two-step reaction (see R08499, R09926+R09927)

Cross-references:
RHEA: 32614
